Organism: Homo sapiens
Source: UbiBrowser, known E3 ligase substrates

Substrates (1):
- HDAC1 (histone deacetylase 1): PMID 20081843

E3 family: BTB_OTHER
E3 ubiquitin ligase: KCTD11 (potassium channel tetramerization domain containing 11)
